MNXR145991: Phosphatidylglycerol synthase (n-C16:1)

Reaction: CMP + Phosphatidylglycerophosphate dihexadec-9-enoyl = sn-glycerol 3-phosphate + CDP-1,2-dihexadec-9-enoylglycerol
Not balanced or not checked.
Compounds:
- CMP (MNXM1103302; chebi:60377), C9H12N3O8P, charge -2, SMILES NC1=NC(=O)N([C@@H]2O[C@H](COP(=O)([O-])[O-])[C@@H](O)[C@H]2O)C=C1
- Phosphatidylglycerophosphate dihexadec-9-enoyl (MNXM739996; seedM:cpd15546)
- sn-glycerol 3-phosphate (MNXM66; chebi:57597), C3H7O6P, charge -2, SMILES O=P([O-])([O-])OC[C@H](O)CO
- CDP-1,2-dihexadec-9-enoylglycerol (MNXM736318; seedM:cpd15418)
EC numbers: 2.7.8.5 (CDP-diacylglycerol--glycerol-3-phosphate 1-phosphatidyltransferase)

The same reaction in each source database:
- ModelSEED rxn09112 (Phosphatidylglycerol synthase (n-C16:1); PGSA161): Glycerol-3-phosphate + CDP-1,2-dihexadec-9-enoylglycerol = CMP + Phosphatidylglycerophosphate dihexadec-9-enoyl
